MNXR156090: 3 hydroxyacyl CoA dehydratase 3 hydroxyphenyldecanoyl CoA

Reaction: 3 Hydroxyphenyldecanoyl CoA (MNXM1091826) = Phenyl deca 2 enoyl CoA (MNXM1093833) + H2O (WATER)
Not balanced or not checked.
Compounds:
- 3 Hydroxyphenyldecanoyl CoA (MNXM1091826; biggM:3hpdecacoa)
- Phenyl deca 2 enoyl CoA (MNXM1093833; biggM:pdca2coa)
- H2O (WATER; mnx:WATER), H2O, charge 0, SMILES [H]O[H]

The same reaction in each source database:
- BiGG ECOAH16 (3 hydroxyacyl CoA dehydratase 3 hydroxyphenyldecanoyl CoA): 3 Hydroxyphenyldecanoyl CoA = H2O H2O + Phenyl deca 2 enoyl CoA
